Increase, inositol triphosphate leads to Increase, intracellular calcium
Key event relationship 1440, AOP-Wiki
Upstream event: Increase, inositol triphosphate
Downstream event: Increase, intracellular calcium

Part of:
- Network of SSRIs (selective serotonin reuptake inhibitors) (AOP 214)
- SSRI (Selective serotonin reuptake inhibitor) to hypertension (AOP 226)